Organism: Saccharomyces cerevisiae S288C
Source: YHTP2008, clusters from affinity purification and mass spectrometry

Subunits:
- NOP8
- RSA3
- SSF1
- URB1
- URB2

Related known complex: Npa2p-containing subcomplex

Complex: High-throughput cluster 82